Acetylcysteine
Gallus gallus, Comparative Toxicogenomics Database, MeSH D000111

Acetylcysteine results in increased expression of mRNA:
- HMOX1, SOD1 (PMID 31442540)
- NFE2L2, NQO1 (PMID 34363818)
- BCL2 (PMID 35055458)
- BECN1 (PMID 35051378)

Acetylcysteine affects the expression of protein:
- CAT, SOD2 (PMID 21069346)
- MTOR (PMID 35051378)

Acetylcysteine affects the expression of mRNA:
- CAT, SOD2 (PMID 21069346)

Acetylcysteine results in decreased activity of protein:
- CAT (PMID 30389602)

Acetylcysteine results in decreased expression of protein:
- SQSTM1 (PMID 35051378)

Interactions in context:
- Acetylcysteine inhibits the reaction [[bisphenol A co-treated with Selenium deficiency] results in decreased expression of AKT1 mRNA] (PMID 37012668)
- Acetylcysteine inhibits the reaction [[bisphenol A co-treated with Selenium deficiency] results in decreased expression of and results in decreased phosphorylation of AKT1 protein] (PMID 37012668)
- Acetylcysteine inhibits the reaction [Diethylhexyl Phthalate results in decreased expression of AKT1 mRNA] (PMID 37259793)
- Acetylcysteine inhibits the reaction [Diethylhexyl Phthalate results in decreased expression of AKT1 protein] (PMID 37259793)
- Acetylcysteine inhibits the reaction [[bisphenol A co-treated with Selenium deficiency] results in increased expression of APAF1 mRNA] (PMID 37012668)
- Acetylcysteine inhibits the reaction [Selenium deficiency results in increased expression of APAF1 protein] (PMID 37012668)
- Acetylcysteine inhibits the reaction [bisphenol A promotes the reaction [Selenium deficiency results in increased expression of ASIC1 mRNA]] (PMID 39095152)
- Acetylcysteine inhibits the reaction [Selenium deficiency promotes the reaction [bisphenol A results in increased expression of ASIC1 mRNA]] (PMID 39095152)
- Acetylcysteine affects the reaction [[Selenium deficiency co-treated with bisphenol A] results in increased expression of ATF4 protein] (PMID 39095152)
- Acetylcysteine inhibits the reaction [bisphenol A promotes the reaction [Selenium deficiency results in increased expression of ATF4 mRNA]] (PMID 39095152)
- Acetylcysteine inhibits the reaction [Selenium deficiency promotes the reaction [bisphenol A results in increased expression of ATF4 mRNA]] (PMID 39095152)
- [Acetylcysteine co-treated with Copper Sulfate] results in increased expression of BAK1 mRNA (PMID 30389602)
- [Acetylcysteine co-treated with Copper Sulfate] results in increased expression of BAK1 protein (PMID 30389602)
- Acetylcysteine inhibits the reaction [Arsenic Trioxide results in increased expression of BAX protein] (PMID 31442540)
- Acetylcysteine inhibits the reaction [[bisphenol A co-treated with Selenium deficiency] results in increased expression of BAX mRNA] (PMID 37012668)
- Acetylcysteine inhibits the reaction [Copper Sulfate results in increased expression of BAX mRNA] (PMID 30389602)
- Acetylcysteine inhibits the reaction [Copper Sulfate results in increased expression of BAX protein] (PMID 30389602)
- Acetylcysteine inhibits the reaction [Diethylhexyl Phthalate results in increased expression of BAX mRNA] (PMID 37259793)
- Acetylcysteine inhibits the reaction [Diethylhexyl Phthalate results in increased expression of BAX protein] (PMID 37259793)
- Acetylcysteine inhibits the reaction [Selenium deficiency results in increased expression of BAX protein] (PMID 37012668)
- [Acetylcysteine co-treated with Copper Sulfate] results in increased expression of BCL2 mRNA (PMID 30389602)
- Acetylcysteine inhibits the reaction [[bisphenol A co-treated with Selenium deficiency] results in decreased expression of BCL2 mRNA] (PMID 37012668)
- Acetylcysteine inhibits the reaction [[bisphenol A co-treated with Selenium deficiency] results in decreased expression of BCL2 protein] (PMID 37012668)
- Acetylcysteine inhibits the reaction [decamethrin results in decreased expression of BCL2 mRNA] (PMID 35055458)
- Acetylcysteine inhibits the reaction [Diethylhexyl Phthalate results in decreased expression of BCL2 mRNA] (PMID 37259793)
- Acetylcysteine inhibits the reaction [Diethylhexyl Phthalate results in decreased expression of BCL2 protein] (PMID 37259793)
- Acetylcysteine inhibits the reaction [Arsenic Trioxide results in increased expression of BECN1 mRNA] (PMID 35051378)
- Acetylcysteine inhibits the reaction [Arsenic Trioxide results in increased expression of BECN1 protein] (PMID 35051378)
- Acetylcysteine inhibits the reaction [bisphenol A promotes the reaction [Selenium deficiency results in increased expression of CASP1 mRNA]] (PMID 39095152)
- Acetylcysteine inhibits the reaction [bisphenol A promotes the reaction [Selenium deficiency results in increased expression of CASP1 protein]] (PMID 39095152)
- Acetylcysteine inhibits the reaction [Selenium deficiency promotes the reaction [bisphenol A results in increased expression of CASP1 mRNA]] (PMID 39095152)
- Acetylcysteine inhibits the reaction [Selenium deficiency promotes the reaction [bisphenol A results in increased expression of CASP1 protein]] (PMID 39095152)
- Acetylcysteine inhibits the reaction [[bisphenol A co-treated with Selenium deficiency] results in increased expression of CASP3 mRNA] (PMID 37012668)
- Acetylcysteine inhibits the reaction [Copper Sulfate results in increased expression of CASP3 mRNA] (PMID 30389602)
- Acetylcysteine inhibits the reaction [decamethrin results in increased expression of CASP3 mRNA] (PMID 35055458)
- Acetylcysteine inhibits the reaction [Diethylhexyl Phthalate results in increased expression of CASP3 mRNA] (PMID 37259793)
- Acetylcysteine inhibits the reaction [Diethylhexyl Phthalate results in increased expression of CASP3 protein] (PMID 37259793)
- Acetylcysteine inhibits the reaction [Selenium deficiency results in increased expression of CASP3 protein] (PMID 37012668)
- Acetylcysteine inhibits the reaction [[bisphenol A co-treated with Selenium deficiency] results in increased expression of CASP9 mRNA] (PMID 37012668)
- Acetylcysteine inhibits the reaction [Diethylhexyl Phthalate results in increased expression of CASP9 mRNA] (PMID 37259793)
- Acetylcysteine inhibits the reaction [Diethylhexyl Phthalate results in increased expression of CASP9 protein] (PMID 37259793)
- Acetylcysteine inhibits the reaction [Selenium deficiency results in increased expression of CASP9 protein] (PMID 37012668)
- Acetylcysteine inhibits the reaction [Arsenic Trioxide results in increased activity of CAT protein] (PMID 31442540)
- Acetylcysteine inhibits the reaction [Copper Sulfate results in increased activity of CAT protein] (PMID 30389602)
- Acetylcysteine promotes the reaction [T-2 Toxin results in increased activity of CAT protein] (PMID 21796648)
- Acetylcysteine inhibits the reaction [[bisphenol A co-treated with Selenium deficiency] results in increased expression of CYCS mRNA] (PMID 37012668)
- Acetylcysteine inhibits the reaction [[bisphenol A co-treated with Selenium deficiency] results in increased expression of CYCS protein] (PMID 37012668)
- Acetylcysteine inhibits the reaction [bisphenol A promotes the reaction [Selenium deficiency results in increased expression of DDIT3 protein]] (PMID 39095152)
- Acetylcysteine inhibits the reaction [Selenium deficiency promotes the reaction [bisphenol A results in increased expression of DDIT3 protein]] (PMID 39095152)
- Acetylcysteine inhibits the reaction [[bisphenol A co-treated with Selenium deficiency] results in increased expression of DNM1L mRNA] (PMID 37012668)
- Acetylcysteine inhibits the reaction [[bisphenol A co-treated with Selenium deficiency] results in increased expression of DNM1L protein] (PMID 37012668)
- Acetylcysteine inhibits the reaction [bisphenol A promotes the reaction [Selenium deficiency results in increased expression of EIF2AK3 mRNA]] (PMID 39095152)
- Acetylcysteine inhibits the reaction [Selenium deficiency promotes the reaction [bisphenol A results in increased expression of EIF2AK3 mRNA]] (PMID 39095152)
- Acetylcysteine inhibits the reaction [Selenium deficiency promotes the reaction [bisphenol A results in increased expression of EIF2AK3 protein]] (PMID 39095152)
- Acetylcysteine inhibits the reaction [[bisphenol A co-treated with Selenium deficiency] results in increased expression of EIF2S1 mRNA] (PMID 39095152)
- Acetylcysteine inhibits the reaction [Selenium deficiency promotes the reaction [bisphenol A results in increased expression of EIF2S1 protein]] (PMID 39095152)
- Acetylcysteine affects the reaction [[bisphenol A co-treated with Selenium deficiency] results in increased expression of ERN1 protein] (PMID 39095152)
- Acetylcysteine inhibits the reaction [bisphenol A promotes the reaction [Selenium deficiency results in increased expression of ERN1 mRNA]] (PMID 39095152)
- Acetylcysteine inhibits the reaction [Selenium deficiency promotes the reaction [bisphenol A results in increased expression of ERN1 mRNA]] (PMID 39095152)
- Acetylcysteine inhibits the reaction [bisphenol A promotes the reaction [Selenium deficiency results in decreased expression of FTH1 protein]] (PMID 39095152)
- Acetylcysteine inhibits the reaction [Selenium deficiency promotes the reaction [bisphenol A results in decreased expression of FTH1 protein]] (PMID 39095152)
- Acetylcysteine affects the reaction [Arsenic Trioxide affects the activity of GPT protein] (PMID 35051378)
- Acetylcysteine inhibits the reaction [Diethylhexyl Phthalate results in decreased activity of GPX1 protein] (PMID 37259793)
- Acetylcysteine inhibits the reaction [bisphenol A promotes the reaction [Selenium deficiency results in decreased expression of GPX4 protein]] (PMID 39095152)
- Acetylcysteine inhibits the reaction [Selenium deficiency promotes the reaction [bisphenol A results in decreased expression of GPX4 protein]] (PMID 39095152)
- Acetylcysteine inhibits the reaction [bisphenol A promotes the reaction [Selenium deficiency results in increased expression of GSDMD protein]] (PMID 39095152)
- Acetylcysteine inhibits the reaction [Selenium deficiency promotes the reaction [bisphenol A results in increased expression of GSDMD protein]] (PMID 39095152)
- Acetylcysteine inhibits the reaction [Arsenic Trioxide results in decreased activity of GSR protein] (PMID 31442540)
- Acetylcysteine inhibits the reaction [Arsenic Trioxide results in increased expression of HMOX1 protein] (PMID 31442540)
- Acetylcysteine inhibits the reaction [bisphenol A affects the reaction [Selenium deficiency results in decreased expression of HMOX1 protein]] (PMID 39095152)
- Acetylcysteine inhibits the reaction [bisphenol A results in decreased expression of HMOX1 mRNA] (PMID 34363818)
- Acetylcysteine inhibits the reaction [cobaltous chloride results in increased expression of HMOX1 mRNA] (PMID 10942197)
- Acetylcysteine inhibits the reaction [oxophenylarsine results in increased expression of HMOX1 mRNA] (PMID 10600159)
- Acetylcysteine inhibits the reaction [Selenium deficiency affects the reaction [bisphenol A results in decreased expression of HMOX1 protein]] (PMID 39095152)
- Acetylcysteine inhibits the reaction [sodium arsenite results in increased expression of HMOX1 mRNA] (PMID 10933875, 10942197)
- Acetylcysteine promotes the reaction [Arsenic Trioxide results in increased expression of HMOX1 mRNA] (PMID 31442540)
- Acetylcysteine inhibits the reaction [[bisphenol A co-treated with Selenium deficiency] results in increased expression of HSPA5 protein] (PMID 39095152)
- Acetylcysteine inhibits the reaction [bisphenol A promotes the reaction [Selenium deficiency results in increased expression of HSPA5 mRNA]] (PMID 39095152)
- Acetylcysteine inhibits the reaction [Selenium deficiency promotes the reaction [bisphenol A results in increased expression of HSPA5 mRNA]] (PMID 39095152)
- Acetylcysteine inhibits the reaction [bisphenol A promotes the reaction [Selenium deficiency results in increased expression of IL18 mRNA]] (PMID 39095152)
- Acetylcysteine inhibits the reaction [bisphenol A promotes the reaction [Selenium deficiency results in increased expression of IL18 protein]] (PMID 39095152)
- Acetylcysteine inhibits the reaction [Selenium deficiency promotes the reaction [bisphenol A results in increased expression of IL18 mRNA]] (PMID 39095152)
- Acetylcysteine inhibits the reaction [Selenium deficiency promotes the reaction [bisphenol A results in increased expression of IL18 protein]] (PMID 39095152)
- Acetylcysteine inhibits the reaction [bisphenol A promotes the reaction [Selenium deficiency results in increased expression of IL1B mRNA]] (PMID 39095152)
- Acetylcysteine inhibits the reaction [bisphenol A promotes the reaction [Selenium deficiency results in increased expression of IL1B protein]] (PMID 39095152)
- Acetylcysteine inhibits the reaction [Selenium deficiency promotes the reaction [bisphenol A results in increased expression of IL1B mRNA]] (PMID 39095152)
- Acetylcysteine inhibits the reaction [Selenium deficiency promotes the reaction [bisphenol A results in increased expression of IL1B protein]] (PMID 39095152)
- Acetylcysteine affects the reaction [Arsenic Trioxide affects the expression of MAP1LC3A mRNA] (PMID 35051378)
- Acetylcysteine inhibits the reaction [Arsenic Trioxide results in increased expression of MAP1LC3B mRNA] (PMID 35051378)
- Acetylcysteine inhibits the reaction [[bisphenol A co-treated with Selenium deficiency] results in decreased expression of MFN1 mRNA] (PMID 37012668)
- Acetylcysteine inhibits the reaction [[bisphenol A co-treated with Selenium deficiency] results in decreased expression of MFN1 protein] (PMID 37012668)
- Acetylcysteine inhibits the reaction [[bisphenol A co-treated with Selenium deficiency] results in decreased expression of MFN2 mRNA] (PMID 37012668)
- Acetylcysteine inhibits the reaction [[bisphenol A co-treated with Selenium deficiency] results in decreased expression of MFN2 protein] (PMID 37012668)
- Acetylcysteine inhibits the reaction [Arsenic Trioxide results in increased expression of MSRA protein] (PMID 31442540)
- Acetylcysteine inhibits the reaction [Arsenic Trioxide results in increased expression of MSRB1 protein] (PMID 31442540)
- Acetylcysteine affects the reaction [Arsenic Trioxide affects the expression of MTOR protein] (PMID 35051378)
- Acetylcysteine inhibits the reaction [bisphenol A results in decreased expression of NFE2L2 mRNA] (PMID 34363818)
- Acetylcysteine inhibits the reaction [bisphenol A promotes the reaction [Selenium deficiency results in increased expression of NLRP3 mRNA]] (PMID 39095152)
- Acetylcysteine inhibits the reaction [bisphenol A promotes the reaction [Selenium deficiency results in increased expression of NLRP3 protein]] (PMID 39095152)
- Acetylcysteine inhibits the reaction [Selenium deficiency promotes the reaction [bisphenol A results in increased expression of NLRP3 mRNA]] (PMID 39095152)
- Acetylcysteine inhibits the reaction [Selenium deficiency promotes the reaction [bisphenol A results in increased expression of NLRP3 protein]] (PMID 39095152)
- Acetylcysteine inhibits the reaction [bisphenol A results in decreased expression of NQO1 mRNA] (PMID 34363818)
- Acetylcysteine inhibits the reaction [[bisphenol A co-treated with Selenium deficiency] results in decreased expression of OPA1 mRNA] (PMID 37012668)
- Acetylcysteine inhibits the reaction [[bisphenol A co-treated with Selenium deficiency] results in decreased expression of OPA1 protein] (PMID 37012668)
- Acetylcysteine inhibits the reaction [[bisphenol A co-treated with Selenium deficiency] results in decreased expression of PIK3CA mRNA] (PMID 37012668)
- Acetylcysteine inhibits the reaction [Diethylhexyl Phthalate results in decreased expression of PIK3R1 mRNA] (PMID 37259793)
- Acetylcysteine inhibits the reaction [Diethylhexyl Phthalate results in decreased expression of PIK3R1 protein] (PMID 37259793)
- Acetylcysteine inhibits the reaction [Diethylhexyl Phthalate results in increased expression of PTEN mRNA] (PMID 37259793)
- Acetylcysteine inhibits the reaction [Diethylhexyl Phthalate results in increased expression of PTEN protein] (PMID 37259793)
- Acetylcysteine inhibits the reaction [Arsenic Trioxide results in increased expression of SOD1 protein] (PMID 31442540)
- Acetylcysteine inhibits the reaction [Diethylhexyl Phthalate results in decreased activity of SOD1 protein] (PMID 37259793)
- Acetylcysteine promotes the reaction [Arsenic Trioxide results in increased expression of SOD1 mRNA] (PMID 31442540)
- Acetylcysteine affects the reaction [Arsenic Trioxide affects the expression of SQSTM1 protein] (PMID 35051378)
- Acetylcysteine inhibits the reaction [bisphenol A promotes the reaction [Selenium deficiency results in increased expression of TFRC protein]] (PMID 39095152)
- Acetylcysteine inhibits the reaction [Selenium deficiency promotes the reaction [bisphenol A results in increased expression of TFRC protein]] (PMID 39095152)
- Acetylcysteine inhibits the reaction [Arsenic Trioxide results in increased expression of TP53 protein] (PMID 31442540)
- Acetylcysteine inhibits the reaction [Arsenic Trioxide results in increased expression of TXN mRNA] (PMID 31442540)
- Acetylcysteine inhibits the reaction [Arsenic Trioxide results in increased expression of TXN protein] (PMID 31442540)

Effects on cell and tissue processes:
- Acetylcysteine inhibits the reaction [Arsenic Trioxide results in increased apoptotic process], in Hepatocytes, Cells, Cultured (PMID 31442540)
- Acetylcysteine inhibits the reaction [bisphenol A promotes the reaction [Selenium deficiency results in increased apoptotic process]], in Arteries, Endothelial Cells (PMID 37012668)
- Acetylcysteine inhibits the reaction [Copper Sulfate results in increased apoptotic process], in Hepatocytes, Cells, Cultured (PMID 30389602)
- Acetylcysteine inhibits the reaction [Levodopa results in increased apoptotic process], in Sympathetic Nervous System, Neurons, Cells, Cultured (PMID 8990049)
- Acetylcysteine inhibits the reaction [Copper Sulfate results in decreased cell growth], in Hepatocytes, Cells, Cultured (PMID 30389602)
- Acetylcysteine affects cellular metabolic process, in Arteries, Endothelial Cells (PMID 37012668)
- Acetylcysteine affects the reaction [Arsenic Trioxide affects cellular metabolic process], in Hepatocytes, Cells, Cultured (PMID 31442540)
- Acetylcysteine inhibits the reaction [[decamethrin affects creatinine metabolic process] which results in increased abundance of Creatinine], in Serum (PMID 35055458)
- Acetylcysteine inhibits the reaction [[decamethrin results in increased detection of oxidative stress] which results in increased abundance of Malondialdehyde], in Liver (PMID 35055458)
- Acetylcysteine inhibits the reaction [[decamethrin results in increased detection of oxidative stress] which results in increased abundance of Malondialdehyde], in Kidney (PMID 35055458)
- [Acetylcysteine co-treated with Arsenic Trioxide] results in increased glutathione biosynthetic process, in Hepatocytes, Cells, Cultured (PMID 31442540)
- Acetylcysteine inhibits the reaction [Copper Sulfate results in decreased glutathione biosynthetic process], in Hepatocytes, Cells, Cultured (PMID 30389602)
- Acetylcysteine results in increased glutathione biosynthetic process, in Hepatocytes, Cells, Cultured (PMID 30389602)
- Acetylcysteine inhibits the reaction [[decamethrin affects glutathione metabolic process] which results in decreased abundance of Glutathione], in Liver (PMID 35055458)
- Acetylcysteine inhibits the reaction [[decamethrin affects glutathione metabolic process] which results in decreased abundance of Glutathione], in Kidney (PMID 35055458)
- Acetylcysteine inhibits the reaction [T-2 Toxin affects glutathione metabolic process], in Growth Plate, Chondrocytes, Cells, Cultured (PMID 21796648)
- Acetylcysteine inhibits the reaction [[T-2 Toxin affects glutathione metabolic process] which results in decreased abundance of Glutathione], in Growth Plate, Chondrocytes, Cells, Cultured (PMID 21796648)
- Acetylcysteine inhibits the reaction [Arsenic Trioxide results in increased lactate dehydrogenase activity], in Embryo, Nonmammalian, Hepatocytes, Cells, Cultured (PMID 35051378)
- Acetylcysteine inhibits the reaction [Copper Sulfate results in increased lactate dehydrogenase activity], in Hepatocytes, Cells, Cultured (PMID 30389602)
- Acetylcysteine inhibits the reaction [Arsenic Trioxide results in increased L-aspartate:2-oxoglutarate aminotransferase activity], in Embryo, Nonmammalian, Hepatocytes, Cells, Cultured (PMID 35051378)
- Acetylcysteine inhibits the reaction [Copper Sulfate results in increased L-aspartate:2-oxoglutarate aminotransferase activity], in Hepatocytes, Cells, Cultured (PMID 30389602)
- Acetylcysteine inhibits the reaction [[Arsenic Trioxide results in increased lipid catabolic process] which results in increased abundance of Malondialdehyde], in Hepatocytes, Cells, Cultured (PMID 31442540)
- Acetylcysteine inhibits the reaction [Copper Sulfate results in increased lipid catabolic process], in Hepatocytes, Cells, Cultured (PMID 30389602)
- Acetylcysteine results in decreased lipid catabolic process, in Hepatocytes, Cells, Cultured (PMID 30389602)
- Acetylcysteine inhibits the reaction [T-2 Toxin results in increased lipid oxidation], in Growth Plate, Chondrocytes, Cells, Cultured (PMID 21796648)
- Acetylcysteine inhibits the reaction [[T-2 Toxin results in increased lipid oxidation] which results in increased abundance of Malondialdehyde], in Growth Plate, Chondrocytes, Cells, Cultured (PMID 21796648)
- Acetylcysteine inhibits the reaction [T-2 Toxin results in increased negative regulation of alkaline phosphatase activity], in Growth Plate, Chondrocytes, Cells, Cultured (PMID 21796648)
- Acetylcysteine inhibits the reaction [T-2 Toxin results in increased negative regulation of cell population proliferation], in Growth Plate, Chondrocytes, Cells, Cultured (PMID 21796648)
- Acetylcysteine inhibits the reaction [T-2 Toxin results in increased negative regulation of cell population proliferation], in Cell Line (PMID 37951346)
- Acetylcysteine inhibits the reaction [Copper Sulfate results in increased nitric oxide biosynthetic process], in Hepatocytes, Cells, Cultured (PMID 30389602)
- Acetylcysteine inhibits the reaction [Diethylhexyl Phthalate results in increased positive regulation of apoptotic process], in Liver, Cell Line, Tumor (PMID 37259793)
- Acetylcysteine inhibits the reaction [Diethylhexyl Phthalate results in increased positive regulation of lipid catabolic process], in Liver, Cell Line, Tumor (PMID 37259793)
- Acetylcysteine inhibits the reaction [Diethylhexyl Phthalate results in increased positive regulation of reactive oxygen species biosynthetic process], in Liver, Cell Line, Tumor (PMID 37259793)
- Acetylcysteine inhibits the reaction [T-2 Toxin results in increased positive regulation of reactive oxygen species biosynthetic process], in Cell Line (PMID 37951346)
- Acetylcysteine results in increased positive regulation of reactive oxygen species metabolic process, in Growth Plate, Chondrocytes, Cells, Cultured (PMID 21796648)
- [Acetylcysteine results in increased positive regulation of reactive oxygen species metabolic process] which results in decreased abundance of Reactive Oxygen Species, in Growth Plate, Chondrocytes, Cells, Cultured (PMID 21796648)
- Acetylcysteine promotes the reaction [T-2 Toxin results in increased positive regulation of superoxide dismutase activity], in Growth Plate, Chondrocytes, Cells, Cultured (PMID 21796648)
- Acetylcysteine inhibits the reaction [Arsenic Trioxide results in increased protein lipidation], in Embryo, Nonmammalian, Hepatocytes, Cells, Cultured (PMID 35051378)
- Acetylcysteine inhibits the reaction [Arsenic Trioxide results in increased protein oxidation], in Hepatocytes, Cells, Cultured (PMID 31442540)
- Acetylcysteine inhibits the reaction [Arsenic Trioxide results in increased reactive oxygen species biosynthetic process], in Hepatocytes, Cells, Cultured (PMID 31442540)
- Acetylcysteine inhibits the reaction [Copper Sulfate results in increased reactive oxygen species biosynthetic process], in Hepatocytes, Cells, Cultured (PMID 30389602)
- Acetylcysteine inhibits the reaction [[bisphenol A affects reactive oxygen species metabolic process] which results in increased abundance of Reactive Oxygen Species], in Granulosa Cells, Cells, Cultured, Intracellular Space (PMID 34363818)
- Acetylcysteine inhibits the reaction [[bisphenol A results in increased reactive oxygen species metabolic process] which results in increased abundance of Reactive Oxygen Species], in Lymphocytes, Cell Line, Tumor, Intracellular Space (PMID 39095152)
- Acetylcysteine inhibits the reaction [Copper Sulfate affects regulation of mitochondrial membrane potential], in Hepatocytes, Cells, Cultured (PMID 30389602)
- Acetylcysteine affects the reaction [Arsenic Trioxide affects superoxide dismutase activity], in Hepatocytes, Cells, Cultured (PMID 31442540)
- [Acetylcysteine co-treated with Copper Sulfate] results in increased superoxide dismutase activity, in Hepatocytes, Cells, Cultured (PMID 30389602)
- Acetylcysteine inhibits the reaction [decamethrin results in decreased superoxide dismutase activity], in Liver (PMID 35055458)
- Acetylcysteine inhibits the reaction [decamethrin results in decreased superoxide dismutase activity], in Kidney (PMID 35055458)
- Acetylcysteine inhibits the reaction [[decamethrin affects urea metabolic process] which results in increased abundance of Urea], in Serum (PMID 35055458)
